Pathway figure: Cerebral neovascularization in diabetes after stroke
Paper: Cerebral neovascularization in diabetes: implications for stroke recovery and beyond. Adviye Ergul, et al. J Cereb Blood Flow Metab. 2014 Apr;34(4):553-563. PMC3982092, F5

Caption: Cerebral neovascularization in diabetes after stroke. A representative diagram illustrating the mechanisms by which vasoregression of cerebral vessels occurs in diabetes after stroke. When stroke is overlayed on diabetes pathology, there is greater hemorrhagic transformation and free iron accumulation that induces cell death. In addition, adding stroke injury to diabetes dramatically increases peroxynitrite (PN) formation and nitration of p85 regulatory subunit of PI3 kinase that downregulates the downstream pro-survival Akt pathway and activates the pro-apoptic p38MAP kinase pathway. Finally, increases in angiopoietin-2 (Ang-2) and activation of toll-like receptor 4 (TLR4) increase endothelial death and promote vasoregression in diabetes after stroke. ROS, reactive oxygen species; RNS, reactive nitrogen species.
